# UBE2A (ubiquitin conjugating enzyme E2 A)

Organism: Homo sapiens
Source: CollecTRI2
Regulator class: candidate transcription cofactor
Content: signed links from curated resources and from text mining of abstracts (ExTRI2); counts in brackets are statements of an increase or a decrease

Activated targets (1):
- LALBA (lactalbumin alpha): ExTRI2; PMID 1644825

Targets with no sign in the literature, given a positive sign by the database's default rules (2):
- DCTN6 (dynactin subunit 6): ExTRI2; PMID 7624798
- YAP1 (Yes1 associated transcriptional regulator): ExTRI2; PMID 37818922
